O-beta-D-Xylosylzeatin
KEGG compound C03300
Also called: O-beta-D-Xyloxylzeatin

## Properties
* Formula: C15H21N5O5
* Exact mass: 351.1543
* Mol weight: 351.36

## Reactions
* UDP-D-xylose + Zeatin <=> UDP + O-beta-D-Xylosylzeatin (R02119, EC 2.4.2.40)

## Pathways
* Zeatin biosynthesis (map00908)
* Biosynthesis of secondary metabolites (map01110)

## Cross-references
* PubChem: 6156
* ChEBI: 17438
* J-GLOBAL: J1.510.395G
